Organism: Homo sapiens
Source: HPA subcellular, additional location

Members (3):
PRKAB1, SCNN1G, SNTB2

Category: Nucleoplasm;Primary cilium transition zone